A KEGG ortholog group

Reactions catalysed
* Acetone + HCO3- + 2 ATP + 3 H2O <=> Acetoacetate + 2 AMP + 4 Orthophosphate (R05735)

Functional classification
* KEGG Orthology (KO) > Not Included in Pathway or Brite > Unclassified: metabolism > Enzymes with EC numbers
* Enzymes > 6. Ligases > 6.4  Forming carbon-carbon bonds > 6.4.1  Ligases that form carbon-carbon bonds (only sub-subclass identified to date) > 6.4.1.6  acetone carboxylase

Name of this ortholog: acetone carboxylase, alpha subunit
KEGG ortholog K10854
Symbol: acxB
EC: 6.4.1.6

Cross-references
* COG: COG0146
* GO: 0018710

References
* Sluis MK et al. Biochemical, molecular, and genetic analyses of the acetone carboxylases from Xanthobacter autotrophicus strain Py2 and Rhodobacter capsulatus strain B10. J Bacteriol 184:2969-77 (2002) PMID:12003937
